Reaction: sn-Glycerol 1-phosphate + all-trans-Heptaprenyl diphosphate <=> Heptaprenylglyceryl phosphate + Diphosphate
KEGG reaction R12699

Equation
sn-Glycerol 1-phosphate + all-trans-Heptaprenyl diphosphate <=> Heptaprenylglyceryl phosphate + Diphosphate

Compounds
* Diphosphate (C00013, H4P2O7)
* sn-Glycerol 1-phosphate (C00623, C3H9O6P)
* all-trans-Heptaprenyl diphosphate (C04216, C35H60O7P2)
* Heptaprenylglyceryl phosphate (C22340, C38H65O6P)

Substrate-product pairs
* sn-Glycerol 1-phosphate / Heptaprenylglyceryl phosphate (RC01091)

Pathways
* Glycerophospholipid metabolism (map00564)
* Biosynthesis of secondary metabolites (map01110)

Enzymes
* (EC 2.5.1.-)

Orthologs
* heptaprenylglyceryl phosphate synthase (pcrB, K07094)

Comment
* heptaprenylglyceryl phosphate synthase
